An enzyme

## Reaction
  (1) 17-O-acetylajmaline + H2O = ajmaline + acetate
  (2) 17-O-acetylnorajmaline + H2O = norajmaline + acetate

## Reactions in KEGG
  17-O-Acetylajmaline + H2O <=> Ajmaline + Acetate (R07513)
  17-O-Acetylnorajmaline + H2O <=> Norajmaline + Acetate (R05880)

## Substrates
  17-O-acetylajmaline; H2O; 17-O-acetylnorajmaline

## Products
  ajmaline; acetate; norajmaline

## Pathways
  Indole alkaloid biosynthesis (map00901)
  Metabolic pathways (map01100)
  Biosynthesis of secondary metabolites (map01110)

The enzyme described above: acetylajmaline esterase
EC 3.1.1.80
Class: Hydrolases > Acting on ester bonds > Carboxylic-ester hydrolases
Systematic name: 17-O-acetylajmaline O-acetylhydrolase
Also called: AAE; 2beta(R)-17-O-acetylajmalan:acetylesterase; acetylajmalan esterase

## Comment
  This plant enzyme is responsible for the last stages in the biosynthesis of the indole alkaloid ajmaline. The enzyme is highly specific for the substrates 17-O-acetylajmaline and 17-O-acetylnorajmaline as the structurally related acetylated alkaloids vinorine, vomilenine, 1,2-dihydrovomilenine and 1,2-dihydroraucaffricine cannot act as substrates [2]. This is a novel member of the GDSL family of serine esterases/lipases.

## Orthologs
  acetylajmaline esterase (AAE, K21026)

## History
  EC 3.1.1.80 created 2006

## References
  Polz L et al. Characterization of 2 beta (R)-17-O-acetylajmalan: acetylesterase--a specific enzyme involved in the biosynthesis of the Rauwolfia alkaloid ajmaline. Z Naturforsch [C] 42:333-42 (1987) PMID:2955586
  Ruppert M et al. Functional expression of an ajmaline pathway-specific esterase from Rauvolfia in a novel plant-virus expression system. Planta 222:888-98 (2005) PMID:16133216
